Pathway figure: Fatty acid (FA) and cholesterol sensing in T cell immune responses
Paper: Nutrient and Metabolic Sensing in T Cell Responses. Jun Wei, et al. Front Immunol. 2017;8:247. PMC5343023, Figure 3
Candidate Homo sapiens genes, from OCR of the figure and alias matching: FOXP3, CD28, SCAP

Caption: Fatty acid (FA) and cholesterol sensing in T cell immune responses. (A) FA metabolism and sensing serve multiple roles in T cell biology. Short-chain fatty acids (SCFAs) diffuse passively or are transported into cells by G-protein-coupled receptors. SCFAs can inhibit histone deacetylases and induce TH1 and TH17 cell differentiation and IL-10 production. De novo FA synthesis is required for TH17 generation. Intracellular FAs are recognized by peroxisome proliferator-activated receptors (PPARs). Expression of PPARγ is important for visceral adipose tissue Treg cell accumulation and function, while antagonizing PPARγ by chemical drug promotes TH17 development. (B) Cholesterol and cholesterol sulfates regulate T cell receptor (TCR) nanoclustering and signaling within the T cell. After stimulation of TCRs, T cells upregulate the cholesterol biosynthesis pathway through the SREBP/SCAP axis. This increase in cholesterol biosynthesis is important for acquiring T cell effector function. Additionally, intracellular sterols serve as ligands for intracellular receptors and transcription factors, such as liver X receptor (LXR) and RORγt to modulate TH17 development.
